Relations of Homo sapiens ILRUN in Comparative Toxicogenomics Database, through Pathway Commons
This database curates links between chemicals and genes. Its gene-to-gene pairs are inferred by rule, often only because both genes are linked to the same chemical, so the cited papers may not show a direct effect.

ILRUN has its state changed by CXCL8 [PMID 25435355, 28238931]; HSPA1A [PMID 25435355, 31730894].
ILRUN is affected by 17beta-estradiol [PMID 16514628, 19167446]; 4,4'-sulfonyldiphenol [PMID 31601247]; FR900359 [PMID 37730182]; N(alpha)-methyl-L-tryptophan [PMID 31054353]; Selenium [PMID 19244175]; acrylamide [PMID 32763439]; afimoxifene [PMID 16514628]; aflatoxin B1 [PMID 27153756]; all-trans-retinoic acid [PMID 23724009]; benzo[a]pyrene [PMID 25435355]; bisphenol A [PMID 31601247]; cadmium atom [PMID 35301059]; cobalt dichloride [PMID 19320972]; copper(II) sulfate [PMID 19549813]; dimethylarsinous acid [PMID 23487506]; fulvestrant [PMID 16514628]; lithium chloride [PMID 23527032]; nickel sulfate [PMID 22714537]; raloxifene hydrochloride [PMID 16514628]; thimerosal [PMID 27188386]; valproic acid [PMID 28001369, 29154799]; vorinostat [PMID 27188386].